Pathway figure: Biosynthetic pathway to shinorine in Anabaena variabilis ()
Paper: De novo synthesis of a sunscreen compound in vertebrates. Andrew R Osborn, et al. eLife. 2015;4:e05919. PMC4426668, SF1_1

Caption: DOI: http://dx.doi.org/10.7554/eLife.05919.005
